trehalose O-mycolyltransferase
Rhea reaction RHEA:23472

Enzyme classification: EC 2.3.1.122, trehalose O-mycolyltransferase
Equation: 2 alpha,alpha'-trehalose 6-mycolate = alpha,alpha'-trehalose 6,6'-bismycolate + alpha,alpha-trehalose
Left side:
- 2 x alpha,alpha'-trehalose 6-mycolate [α,α'-trehalose 6-mycolate]: CHEBI:18234; formula C44H82O13, charge 0; SMILES CCCCCC/C=C/CCCCCCCC(O)C(CCCCCCCCCCCCCC)C(=O)OC[C@H]1O[C@H](O[C@H]2O[C@H](CO)[C@@H](O)[C@H](O)[C@H]2O)[C@H](O)[C@@H](O)[C@@H]1O
Right side:
- alpha,alpha'-trehalose 6,6'-bismycolate [α,α'-trehalose 6,6'-bismycolate]: CHEBI:18195; formula C76H142O15, charge 0; SMILES CCCCCC/C=C/CCCCCCCC(O)C(CCCCCCCCCCCCCC)C(=O)OC[C@H]1O[C@H](O[C@H]2O[C@H](COC(=O)C(CCCCCCCCCCCCCC)C(O)CCCCCCC/C=C/CCCCCC)[C@@H](O)[C@H](O)[C@H]2O)[C@H](O)[C@@H](O)[C@@H]1O
- alpha,alpha-trehalose [α,α-trehalose]: CHEBI:16551; formula C12H22O11, charge 0; SMILES OC[C@H]1O[C@H](O[C@H]2O[C@H](CO)[C@@H](O)[C@H](O)[C@H]2O)[C@H](O)[C@@H](O)[C@@H]1O
Reaction SMILES (left to right): CCCCCC/C=C/CCCCCCCC(O)C(CCCCCCCCCCCCCC)C(=O)OC[C@H]1O[C@H](O[C@H]2O[C@H](CO)[C@@H](O)[C@H](O)[C@H]2O)[C@H](O)[C@@H](O)[C@@H]1O.CCCCCC/C=C/CCCCCCCC(O)C(CCCCCCCCCCCCCC)C(=O)OC[C@H]1O[C@H](O[C@H]2O[C@H](CO)[C@@H](O)[C@H](O)[C@H]2O)[C@H](O)[C@@H](O)[C@@H]1O>>CCCCCC/C=C/CCCCCCCC(O)C(CCCCCCCCCCCCCC)C(=O)OC[C@H]1O[C@H](O[C@H]2O[C@H](COC(=O)C(CCCCCCCCCCCCCC)C(O)CCCCCCC/C=C/CCCCCC)[C@@H](O)[C@H](O)[C@H]2O)[C@H](O)[C@@H](O)[C@@H]1O.OC[C@H]1O[C@H](O[C@H]2O[C@H](CO)[C@@H](O)[C@H](O)[C@H]2O)[C@H](O)[C@@H](O)[C@@H]1O
Status: approved, chemically balanced.
Gene Ontology function: GO:0050348 trehalose O-mycolyltransferase activity
Cross-references: MetaCyc RXN1G-874; KEGG R07248

Enzymes curated in Swiss-Prot (25 proteins, 14 organisms):
- Mycobacterium tuberculosis (strain ATCC 25618 / H37Rv): fbpC, Diacylglycerol acyltransferase/mycolyltransferase Ag85C (P9WQN9); fbpB, Diacylglycerol acyltransferase/mycolyltransferase Ag85B (P9WQP1); fbpA, Diacylglycerol acyltransferase/mycolyltransferase Ag85A (P9WQP3; experimental; PMID:21819455)
- Mycobacterium avium: fbpA, Diacylglycerol acyltransferase/mycolyltransferase Ag85A (O52956); fbpC, Diacylglycerol acyltransferase/mycolyltransferase Ag85C (O52972); fbpB, Diacylglycerol acyltransferase/mycolyltransferase Ag85B (Q06947)
- Mycobacterium bovis (strain ATCC BAA-935 / AF2122/97): fbpC, Diacylglycerol acyltransferase/mycolyltransferase Ag85C (P0A4V5); fbpA, Diacylglycerol acyltransferase/mycolyltransferase Ag85A (P0C2T1); fbpB, Diacylglycerol acyltransferase/mycolyltransferase Ag85B (P0C2T2)
- Mycobacterium bovis (strain BCG / Pasteur 1173P2): fbpB, Diacylglycerol acyltransferase/mycolyltransferase Ag85B (A1KJU9); fbpA, Diacylglycerol acyltransferase/mycolyltransferase Ag85A (A1KQD8)
- Mycobacterium gordonae: fbpA, Diacylglycerol acyltransferase/mycolyltransferase Ag85A (O06052)
- Mycobacterium intracellulare (strain ATCC 13950 / DSM 43223 / JCM 6384 / NCTC 13025 / 3600): fbpB, Diacylglycerol acyltransferase/mycolyltransferase Ag85B (Q49575)
- Mycobacterium kansasii: fbpB, Diacylglycerol acyltransferase/mycolyltransferase Ag85B (P21160)
- Mycobacterium leprae (strain TN): fbpB, Diacylglycerol acyltransferase/mycolyltransferase Ag85B (P31951); fbpA, Diacylglycerol acyltransferase/mycolyltransferase Ag85A (Q05861); fbpC, Diacylglycerol acyltransferase/mycolyltransferase Ag85C (Q05862)
- Mycobacterium marinum: fbpA, Diacylglycerol acyltransferase/mycolyltransferase Ag85A (Q9KH57)
- Mycobacterium scrofulaceum: fbpB, Diacylglycerol acyltransferase/mycolyltransferase Ag85B (Q50397)
- Mycobacterium tuberculosis (strain ATCC 25177 / H37Ra): fbpB, Diacylglycerol acyltransferase/mycolyltransferase Ag85B (A5U3Q3)
- Mycobacterium tuberculosis (strain CDC 1551 / Oshkosh): fbpC, Diacylglycerol acyltransferase/mycolyltransferase Ag85C (P9WQN8); fbpB, Diacylglycerol acyltransferase/mycolyltransferase Ag85B (P9WQP0); fbpA, Diacylglycerol acyltransferase/mycolyltransferase Ag85A (P9WQP2)
- Mycobacterium ulcerans: fbpA, Diacylglycerol acyltransferase/mycolyltransferase Ag85A (P58248)
- Mycolicibacterium smegmatis (strain ATCC 700084 / mc(2)155) (Mycobacterium smegmatis): fbpB, Diacylglycerol acyltransferase/mycolyltransferase Ag85B (A0QU51)

Literature: PMID:3654621, PMID:21819455
